# HIF-2A signaling pathway
KEGG network element N01870, Homo sapiens
Type: Reference

[Definition]
EPAS1 == ARNT => (VEGFA,CXCL8,GLUT1,EPO)

[Steps]
(1) EPAS1 forms a complex with ARNT.
(2) ARNT induces expression of (VEGFA,CXCL8,GLUT1,EPO) (VEGFA, CXCL8, SLC2A1, EPO).

[Genes]
* EPAS1; endothelial PAS domain protein 1 (GeneID 2034)
* ARNT; aryl hydrocarbon receptor nuclear translocator (GeneID 405)
* VEGFA; vascular endothelial growth factor A (GeneID 7422)
* CXCL8; C-X-C motif chemokine ligand 8 (GeneID 3576)
* SLC2A1; solute carrier family 2 member 1 (GeneID 6513)
* EPO; erythropoietin (GeneID 2056)

[Network maps]
* HIF signaling (nt06542)

[References]
* Choi WW et al. Belzutifan (MK-6482): Biology and Clinical Development in Solid Tumors. Curr Oncol Rep 25:123-129 (2023) doi:10.1007/s11912-022-01354-5
* Chan KH et al. Belzutifan, HIF-2alpha Inhibitor, and Clear Cell Renal Cell Carcinoma With Somatic Von-Hippel-Lindau Loss-of-Function Mutation. J Investig Med High Impact Case Rep 12:23247096241231641 (2024) doi:10.1177/23247096241231641
